MNXR168616: reaction in the MetaNetX namespace

Reaction: 13-hydroxy-gamma-tocopherol + NADP(+) + H2O = H(+) + gamma-tocopherol + O2 + NADPH
Mass and charge balanced.
Compounds:
- 13-hydroxy-gamma-tocopherol (MNXM150201; chebi:84963), C28H48O3, charge 0, SMILES CC1=C(O)C=C2CC[C@@](C)(CCC[C@H](C)CCC[C@H](C)CCCC(C)CO)OC2=C1C
- NADP(+) (MNXM5; chebi:58349), C21H25N7O17P3, charge -3, SMILES NC(=O)C1=CC=C[N+]([C@@H]2O[C@H](COP(=O)([O-])OP(=O)([O-])OC[C@H]3O[C@@H](N4C=NC5=C4N=CN=C5N)[C@H](OP(=O)([O-])[O-])[C@@H]3O)[C@@H](O)[C@H]2O)=C1
- H2O (WATER; mnx:WATER), H2O, charge 0, SMILES [H]O[H]
- H(+) (MNXM1; mnx:PROTON), H, charge 1, SMILES [H+]
- gamma-tocopherol (MNXM733034; chebi:18185), C28H48O2, charge 0, SMILES CC1=C(O)C=C2CC[C@@](C)(CCC[C@H](C)CCC[C@H](C)CCCC(C)C)OC2=C1C
- O2 (MNXM735438; chebi:15379), O2, charge 0, SMILES O=O
- NADPH (MNXM738702; chebi:57783), C21H26N7O17P3, charge -4, SMILES NC(=O)C1=CN([C@@H]2O[C@H](COP(=O)([O-])OP(=O)([O-])OC[C@H]3O[C@@H](N4C=NC5=C4N=CN=C5N)[C@H](OP(=O)([O-])[O-])[C@@H]3O)[C@@H](O)[C@H]2O)C=CC1

The same reaction in each source database:
- Rhea 45112: gamma-tocopherol + NADPH + O2 + H(+) = 13-hydroxy-gamma-tocopherol + NADP(+) + H2O
